NANOS3: pathway-derived functional interactions
Reactome functional interaction network. Organism: Homo sapiens.

- NANOS3 is acted on by [expression control] EPAS1, ESR1, ESR2, ETS1, ETV4, GATA2, JUN, KCNH2, SP3, SPI1, TFAP2A, TP53.